Complex: nuclear ubiquitin ligase complex
Organism: Saccharomyces cerevisiae S288C
Source: CYC2008 curated catalogue

Subunits:
- CDC53
- GRR1
- HRT1
- SKP1

Method: Reconstituted Complex
References: PMID 14747994